Candidate Homo sapiens genes, from OCR of the figure and alias matching: GAD1, ASS1, CPT1A, F2, FAS, FASN, FMN1, G6PD, GAPDH, ASL, SLC2A1, PPAT, GNAL, GNAS, LDHA, LDHB, LDHC, WDTC1, SORD, H6PD, GFPT1, PFKFB3, GLS, IDH2, PFKM, S100A6, PRKG1

Caption: General overview of metabolic pathways in healthy ECs. Schematic representation of metabolic pathways in normal ECs (A, glycolysis; B, TCA cycle; C, pentose phosphate pathway; D, hexosamine biosynthesis pathway; E, polyol pathway; F, uronic cycle; G, glutamine and glutamate metabolism; H, arginine metabolism; I, fatty acid metabolism); to prevent overcrowding of the figure, not all individual steps in each pathway are shown. For the same reason, one-carbon metabolism, the mevalonate pathway, and cysteine-to-H2S metabolism are omitted from this figure and described in detail in and . Pathways with minimal activity in healthy ECs have lower opacity in the figure. 3DG, 3-deoxyglucosone; 3PG, 3-phosphogylcerate; α-KG, α-ketoglutarate; ALR2, aldose reductase 2; ARG, arginase; ASL, argininosuccinate lyase; ASS, argininosuccinate synthase; BH4, tetrahydrobiopterin; CoA, coenzyme A; CPT1a, carnitine palmitoyltransferase 1a; DHAP, dihydroxyacetone phosphate; eNOS, endothelial nitric oxide synthase; ETC, electron transport chain; F1,6P2, fructose-1,6-bisphosphate; F2,6BP, fructose-2,6-bisphosphate; F6P, fructose-6-phosphate; FA, fatty acid; FAD, flavin adenine dinucleotide; FAO, fatty acid oxidation; FASN, fatty acid synthase; FMN, flavin mononucleotide; G3P, glyceraldehyde-3-phosphate; G6P, glucose-6-phosphate; glucosamine-6-P, glucosamine-6-phosphate; G6PD, glucose-6-phosphate dehydrogenase; GABA, γ-aminobutyric acid; GAPDH, glyceraldehyde-3-phosphate dehydrogenase; GAD, glutamic acid decarboxylase; GDH, glutamate dehydrogenase; GFAT1, glutamine fructose-6-phosphate amidotransferase; GLS, glutaminase; GPAT, glutamine phosphoribosylpyrophosphate amidotransferase; GR, glutathione reductase; GlucN6P, glucosamine-6-phosphate; GLUT1, glucose transporter 1; GS, glutamine synthetase; GSH, reduced glutathione; GSSG, oxidized glutathione; HK, hexokinase; IDH2, isocitrate dehydrogenase 2; LDH, lactate dehydrogenase; NADPH, nicotinamide adenine dinucleotide phosphate; NO, nitric oxide; OAA, oxaloacetate; PGK, phosphoglycerate kinase; PFK1, phosphofructokinase-1; PFKFB3, 6-phosphofructo-2-kinase/fructose-2,6-bisphosphatase 3; PRA, 5-phosphoribosyl-1-amine; PRPP, 5-phosphoribosyl-1-pyrophosphate; ribose-5-P, ribose-5-phosphate; ribulose-5-P, ribulose-5-phosphate; ROS, reactive oxygen species; SORD, sorbitol dehydrogenase; TCA, tricarboxylic acid; THF, tetrahydrofolate; TK, transketolase; UDP-GlcNAc, uridine diphosphate N-acetylglucosamine; UDP-GlcUA, UDP-glucuronic acid; xylulose-5-P, xylulose-5-phosphate.
Paper: Endothelial Cell Metabolism. Guy Eelen, et al. Physiol Rev. 2018 Jan 1;98(1):3-58. PMC5866357, FIGURE 3
Pathway figure: General overview of metabolic pathways in healthy ECs
